Pathway figure: The anti-melanogenic mechanism of PS and PTS
Paper: Anthocyanins from Hibiscus syriacus L. Inhibit Melanogenesis by Activating the ERK Signaling Pathway. Wisurumuni Arachchilage Hasitha Maduranga Karunarathne, et al. Biomolecules. 2019 Nov;9(11):645. PMC6920888, F8
Text mining of the figure suggests these Homo sapiens genes: MC1R, PTS, MITF

Caption: The anti-melanogenic mechanism of PS and PTS. PS and PTS inhibits melanin production in B16F10 cells and zebrafish larvae by activating the ERK signaling pathway, which consequently downregulates tyrosinase expression and activity by inhibiting MITF expression. AC, adenylyl cyclase; PKA, protein kinase A.
